Pathway figure: Early biosynthetic steps of flavonoid metabolism leading to the formation of flavonoid groups of Flavanones and Flavones
Paper: When plants produce not enough or at all: metabolic engineering of flavonoids in microbial hosts. Emmanouil A. Trantas, et al. Front Plant Sci. 2015;6:7. PMC4310283, F2

Caption: Early biosynthetic steps of flavonoid metabolism leading to the formation of flavonoid groups of Flavanones and Flavones. At the initial steps, the flavonoid core molecule is produced from the condensation reaction of activated hydroxinnamic acids with 3 molecules of Malonyl-CoA (not shown) by the action of chalcone synthase (CHS) and subsequent isomeration with the enzyme chalcone isomerase (CHI) for the generation of the flavanone group (Ververidis et al., ). Following the action of flavone synthase I (FNS I) the group of flavones is produced. 4CL, hydroxycinnamic acid:CoA ligase; CHR, chalcone reductase; F3′H, flavonoid 3′ hydroxylase; F3′5′H, flavonoid 3′5′ hydroxylase; MT, methyltransferase; GT, glucoside transferase and Sam5: microbial C3H (Lee et al., ). Flavonoids indicated with the same lettering (A–D) declare components of certain biosynthetic path. (*) Dihydrotricetin is produced from naringenin chalcone (A) by the action of both F3′5′H before the action of CHI, thus it is introduced instead of naringenin into pathway (D) (Andersen and Markham, ).
